Olfr816 (MGI:MGI:3030650)
GO-CAM causal activity model. Organism: Mus musculus.

Annotated activities:
- Or6c69 acts causally upstream of or within G protein-coupled receptor signaling pathway [sequence alignment: PMID 14611657]
- Or6c69 acts causally upstream of or within sensory perception of smell [sequence alignment: PMID 14611657]
- Or6c69 has olfactory receptor activity [sequence alignment: PMID 14611657]
Other statements:
- Or6c69 (located in membrane) [sequence alignment: PMID 14611657]